Pathway: N-acetylneuraminate degradation
Organism: Blochmanniella floridana

Class: Amino-sugar metabolism

Sub-pathway: D-fructose 6-phosphate from N-acetylneuraminate
Step 5 of 5: Glucosamine-6-phosphate deaminase, gene nagB (Bfl323), UniProt Q7VR99, EC 3.5.99.6
  alpha-D-glucosamine 6-phosphate + H2O = beta-D-fructose 6-phosphate + NH4(+) [RHEA:12172]
  Evidence for the pathway: by sequence model
